Relations of Homo sapiens PGAM2 in PathBank, through Pathway Commons
The pairs below are inferred automatically from reactions and complexes. Any citations are for those, not for the pair itself.

PGAM2 catalyses a step that follows the step catalysed by GLYCTK [PMID 2543188]; PHGDH.
PGAM2 catalyses a step that precedes the step catalysed by GLYCTK; PHGDH [PMID 2543188, 11751922].